Clofibrate
Homo sapiens, Comparative Toxicogenomics Database, MeSH D002994

Clofibrate results in decreased expression of protein:
- CCNA2, CDK1, CDK4, EGFR, MAPK3, MYC (PMID 21080969)
- CCND2, MYB (PMID 12649303)
- CP (PMID 131008)
- SERPINC1 (PMID 73932)

Clofibrate results in increased expression of mRNA:
- PPARA, PPARGC1A, SREBF1 (PMID 27089845)
- ABCA1 (PMID 21554872)
- CPT1A (PMID 16362726)
- CYP1A1 (PMID 15521013)
- CYP4A11 (PMID 19647067)

Clofibrate results in increased expression of protein:
- ALB, TF (PMID 131008)
- ABCA1 (PMID 21554872)
- CD14 (PMID 12649303)
- CYP4A11 (PMID 26558470)
- LPL (PMID 226883)

Clofibrate results in decreased expression of mRNA:
- CCND2, MYB (PMID 12649303)
- MTTP (PMID 27089845)
- SOD1 (PMID 19528198)

Clofibrate affects the expression of protein:
- ABCA1, CAV1 (PMID 17961437)
- PLG (PMID 131008)

Clofibrate results in increased activity of protein:
- LPL (PMID 417937)
- NR1I3 (PMID 28927721)
- PPARA (PMID 7684926)

Clofibrate results in decreased activity of protein:
- ABCB11 (PMID 20829430)
- HIF1A (PMID 19528198)

Clofibrate affects the secretion of protein:
- GCG, INS (PMID 1143089)

Clofibrate results in decreased secretion of protein:
- INS (PMID 417937)
- MMP9 (PMID 16860414)

Clofibrate results in increased secretion of protein:
- APOA1 (PMID 19717637)

Clofibrate results in decreased expression of:
- HMGCR (PMID 16502264)

Clofibrate affects the localization of protein:
- PCTP (PMID 11855861)

Clofibrate results in increased expression of:
- PPARA (PMID 16502264)

Clofibrate binds to protein:
- YY1 (PMID 39368342)

Interactions in context:
- PPARA protein affects the reaction [Clofibrate results in increased expression of ABCA1 mRNA] (PMID 21554872)
- Glyburide promotes the reaction [Clofibrate results in increased secretion of APOA1 protein] (PMID 19717637)
- Clofibrate inhibits the reaction [Tetradecanoylphorbol Acetate results in increased expression of BSG mRNA] (PMID 16860414)
- Clofibrate inhibits the reaction [Tetradecanoylphorbol Acetate results in increased expression of BSG protein] (PMID 16860414)
- Clofibrate inhibits the reaction [Oxygen deficiency results in increased expression of CA9 mRNA] (PMID 34520103)
- Clofibrate inhibits the reaction [Glucose results in increased expression of CCL2 mRNA] (PMID 16600694, 19132243)
- Clofibrate inhibits the reaction [Glucose results in increased expression of CCL2 protein] (PMID 16600694, 19132243)
- Clofibrate inhibits the reaction [Glucose results in increased secretion of CCL2 protein] (PMID 16600694)
- CREBBP protein inhibits the reaction [Clofibrate results in decreased expression of CDK1 protein] (PMID 21080969)
- NCOA1 protein inhibits the reaction [Clofibrate results in decreased expression of CDK1 protein] (PMID 21080969)
- CREBBP protein inhibits the reaction [Clofibrate results in decreased expression of CDK4 protein] (PMID 21080969)
- NCOA1 protein inhibits the reaction [Clofibrate results in decreased expression of CDK4 protein] (PMID 21080969)
- Clofibrate inhibits the reaction [CREBBP protein binds to EGFR promoter] (PMID 21080969)
- CREBBP affects the susceptibility to Clofibrate (PMID 21080969)
- CREBBP protein inhibits the reaction [Clofibrate results in decreased expression of EGFR protein] (PMID 21080969)
- CREBBP protein inhibits the reaction [Clofibrate results in decreased expression of MAPK3 protein] (PMID 21080969)
- CREBBP protein inhibits the reaction [Clofibrate results in decreased expression of MYC protein] (PMID 21080969)
- Clofibrate inhibits the reaction [Glucose results in increased expression of CX3CL1 mRNA] (PMID 19132243)
- Clofibrate inhibits the reaction [Glucose results in increased expression of CX3CL1 protein] (PMID 19132243)
- [Clofibrate results in increased activity of PPARA protein] which results in increased expression of CYP4A6 mRNA (PMID 7684926)
- Clofibrate inhibits the reaction [NCOA1 protein binds to EGFR promoter] (PMID 21080969)
- NCOA1 protein inhibits the reaction [Clofibrate results in decreased expression of EGFR protein] (PMID 21080969)
- Clofibrate inhibits the reaction [[IL1B protein co-treated with IFNG protein] results in increased abundance of Nitric Oxide] (PMID 12244038)
- Clofibrate inhibits the reaction [[IL1B protein co-treated with IFNG protein] results in increased expression of NOS2 protein] (PMID 12244038)
- Clofibrate inhibits the reaction [Glucose results in increased expression of JUN protein] (PMID 16600694)
- NCOA1 protein inhibits the reaction [Clofibrate results in decreased expression of MAPK3 protein] (PMID 21080969)
- NCOA1 protein inhibits the reaction [Clofibrate results in decreased expression of MYC protein] (PMID 21080969)
- NCOA1 affects the susceptibility to Clofibrate (PMID 21080969)
- Clofibrate inhibits the reaction [Homocysteine results in increased methylation of NOS2 promoter] (PMID 17492134)
- Clofibrate binds to and results in increased activity of PPARA protein (PMID 15491415)
- Clofibrate results in increased activity of [PPARA protein binds to RXRA protein] (PMID 11779144)
- Clofibrate results in increased activity of [PPARD protein binds to RXRA protein] (PMID 11779144)
- Clofibrate results in increased activity of [PPARG protein alternative form binds to RXRA protein] (PMID 11779144)
- Clofibrate inhibits the reaction [Glucose results in increased expression of RELA protein] (PMID 16600694)
- Clofibrate inhibits the reaction [Hydrogen Peroxide results in increased expression of TGFB1 mRNA] (PMID 12573136)

Effects on cell and tissue processes:
- Clofibrate results in increased apoptotic process, in Hep G2 Cells (PMID 16465232, 9674879)
- Clofibrate results in increased apoptotic process, in Keratinocytes, Cell Line (PMID 16502264)
- Clofibrate promotes the reaction [Cisplatin results in increased lactate dehydrogenase activity], in Kidney Tubules, Proximal, Epithelial Cells, Cell Line (PMID 26558470)
- Clofibrate results in increased lipid biosynthetic process, in Hepatocytes, Cell Line, Tumor (PMID 27089845)
- Clofibrate inhibits the reaction [Norepinephrine results in increased lipid catabolic process], in Adipose Tissue (PMID 1019147)
- Clofibrate inhibits the reaction [Norepinephrine results in increased lipid catabolic process], in Subcutaneous Fat (PMID 162783)
